Organism: Lactobacillus casei ATCC 334
Source: RegPrecise 3
Regulator type: RNA regulatory element
Size: 3 genes in 1 operons
Method: comparative genomics reconstruction; positions are relative to the first gene's start codon

Regulated operons:
- infC-rpmI-rplT. Element: TGAGAAAAAGCAGAA... at -192 (score 52.5). Genes: infC (LSEI_1699): Translation initiation factor 3; rpmI (LSEI_1698): LSU ribosomal protein L35p; rplT (LSEI_1697): LSU ribosomal protein L20p.

Regulon: L20_leader regulon
Biological process: Ribosome biogenesis
Regulator family: RF00558
Regulog: L20_leader - Lactobacillaceae
